monoolein
Homo sapiens, Comparative Toxicogenomics Database, MeSH C005953

Interactions in context:
- monoolein inhibits the reaction [IYD protein results in increased metabolism of Monoiodotyrosine] (PMID 33352258)

Effects on cell and tissue processes:
- [sodium arsenite affects lipid metabolic process] which results in decreased abundance of monoolein, in Hep G2 Cells (PMID 38734222)
